Pathway figure: Integrative regulation of physiology by histone deacetylase 3
Paper: Integrative regulation of physiology by histone deacetylase 3. Matthew J. Emmett, et al. Nat Rev Mol Cell Biol. 2019 Feb;20(2):102-115. PMC6347506, F4
Candidate Homo sapiens genes, from OCR of the figure and alias matching: ZBTB7B, HDAC3, GPS2, TBL1XR1, TBL1X, C3, TF, TGFB1, SHF

Caption: a | Histone deacetylase 3 (HDAC3) prevents the precocious differentiation of cardiac progenitor cells and premature expression of cardiomyocyte genes–. HDAC3 tethers cardiac lineage genes located in lamina-associated domains (LADs) to the nuclear periphery for silencing. HDAC3 bound to the nuclear receptor co-repressor 1 (NCoR) and silencing mediator of retinoic acid and thyroid hormone receptor (SMRT) complexes on chromatin interacts with the lamina proteins zinc-finger and BTB domain-containing protein 7B (ZBTB7B) and lamina-associated polypeptide 2, isoform-β (LAP2β) to tether LADs to the nuclear lamina, where they become facultative heterochromatin and enriched in the repressive histone H3 lysine 9 dimethylation (H3K9me2) modification–. The release of LADs from the nuclear periphery alters their chromatin configuration and facilitates the expression of cardiomyocyte genes,. b | In the second heart field (SHF), the non-enzymatic activity of HDAC3 represses transforming growth factor-β (TGFβ) signalling by recruiting the H3K27 methyltransferase Polycomb repressive complex 2 (PRC2) to the Tgfb1 gene. EED, embryonic ectoderm development protein; EZH2, enhancer of zeste homologue 2; GPS2, G protein pathway suppressor 2; H3K27me3, histone H3 lysine 27 trimethylation; NR, nuclear receptor; TF, transcription factor; SUZ12, suppressor of zeste 12 protein homologue; TBL1X, transducin β-like 1, X-linked; TBL1XR1, TBL1-related protein 1.
